difficidin synthase DfnE
KEGG ortholog K25850
Symbol: dfnE
